Organism: Bos taurus
Type: enzyme
General function: Replication, recombination and repair

Associated metabolites
Heparin

Protein: Low density lipoprotein receptor-related protein associated protein 1 (gene LRPAP1, UniProt Q148K7, BMDBP01409)